Possible Homo sapiens genes, matched automatically to the figure's text: F2, F3, G6PD, CYBA, LDHB, LDHC, NOS3, PRKCB, PRKCD, GAPDH, SLC2A1, LDHA, PRKCE, NCF1, NOX5, CYBB, RAC1, AR, PRKCA, NCF4, DUOX2, NOX4, NOX3, PRKCG, DUOX1, PRKCI, PRKCQ, PRKCZ, PARP1, NOX1, PRKD3, NCF2, PRKCH, PFKM, PFKFB3

Caption: Diabetic endothelial cell metabolismIn diabetic ECs, hyperglycemia increases production of ROS through a variety of intracellular sources, including NADPH oxidase, xanthine oxidase, uncoupled eNOS, and impaired pentose phosphate pathway (PPP). These result in slowed glycolytic flux. As a consequence, glycolytic intermediates are diverted into side-branch pathways such as the polyol pathway, glycation pathway, and dysregulated glycosylation, leading to further excessive ROS and advanced glycation end products (AGEs) production. 1,3BPG, 1,3-bisphosphoglycerate; 3DG, 3-deoxyglucosone; AGEs, advanced glycation end products; AR, aldose reductase; DAG, diacylglycerol; GAPDH, glyceraldehyde 3-phosphate dehydrogenase; PARP1, polyADP-ribose polymerase 1; PKC, protein kinase C.
Paper: Metabolic Regulation of Angiogenesis in Diabetes and Aging. Naoki Sawada, et al. Physiology (Bethesda). 2017 Jul;32(4):290-307. PMC5545609, FIGURE 4
Pathway figure: Diabetic endothelial cell metabolismIn diabetic ECs, hyperglycemia increases production of ROS through a variety of intracellular sources, including NADPH oxidase, xanthine oxidase, uncoupled eNOS, and impaired pentose phosphate pathway (PPP)
